EC 3.4.24.18: meprin A

Other names: endopeptidase-2
Class: Hydrolases (EC 3.-.-.-) > Acting on peptide bonds (peptidases) (EC 3.4.-.-) > Metalloendopeptidases (EC 3.4.24.-)
Reaction catalysed:
- Hydrolysis of protein and peptide substrates preferentially on carboxyl side of hydrophobic residues
Comments:
- A membrane-bound metalloendopeptidase of rat and mouse kidney and intestinal brush borders, and salivary ducts.
- Differences from EC 3.4.24.11 include insensitivity to phosphoramidon and thiorphan.
- PABA-peptide hydrolase is a very similar enzyme found in human intestinal microvilli.
- Belongs to peptidase family M12A.
Cofactors recorded on its proteins: Zn(2+) (3)

Swiss-Prot proteins (3 in 3 organisms):
- Homo sapiens (Human): MEP1A (Q16819)
- Mus musculus (Mouse): Mep1a (P28825)
- Rattus norvegicus (Rat): Mep1a (Q64230)
